MNXR171502: apo-salmochelin esterase

Reaction: H(+) (MNXM1) + N-(2,3-dihydroxybenzoyl)-L-seryl-[N-(C-5-[deoxy-beta-D-glucosyl]-2,3-dihydroxybenzoyl)-L-serine]2 (MNXM746935) = diglucosyl-enterobactin (MNXM746917) + H2O (WATER)
Mass and charge balanced.
Compounds:
- H(+) (MNXM1; mnx:PROTON), H, charge 1, SMILES [H+]
- N-(2,3-dihydroxybenzoyl)-L-seryl-[N-(C-5-[deoxy-beta-D-glucosyl]-2,3-dihydroxybenzoyl)-L-serine]2 (MNXM746935; chebi:143022), C42H48N3O26, charge -1, SMILES O=C(N[C@@H](COC(=O)[C@H](COC(=O)[C@H](CO)NC(=O)C1=C(O)C(O)=CC=C1)NC(=O)C1=C(O)C(O)=CC([C@@H]2O[C@H](CO)[C@@H](O)[C@H](O)[C@H]2O)=C1)C(=O)[O-])C1=C(O)C(O)=CC([C@@H]2O[C@H](CO)[C@@H](O)[C@H](O)[C@H]2O)=C1
- diglucosyl-enterobactin (MNXM746917; chebi:142959), C42H47N3O25, charge 0, SMILES O=C(N[C@H]1COC(=O)[C@@H](NC(=O)C2=CC=CC(O)=C2O)COC(=O)[C@@H](NC(=O)C2=C(O)C(O)=CC([C@@H]3O[C@H](CO)[C@@H](O)[C@H](O)[C@H]3O)=C2)COC1=O)C1=CC([C@@H]2O[C@H](CO)[C@@H](O)[C@H](O)[C@H]2O)=CC(O)=C1O
- H2O (WATER; mnx:WATER), H2O, charge 0, SMILES [H]O[H]
EC numbers: 3.1.1.107 (apo-salmochelin esterase)

The same reaction in each source database:
- MetaCyc RXN-20003: salmochelin S4 + H2O => salmochelin S2 + H+
- Rhea 60416: diglucosyl-enterobactin + H2O = N-(2,3-dihydroxybenzoyl)-L-seryl-[N-(C-5-[deoxy-beta-D-glucosyl]-2,3-dihydroxybenzoyl)-L-serine]2 + H(+)
